YDR476C (SGD:S000002884)
GO-CAM causal activity model. Organism: Saccharomyces cerevisiae S288C.

Annotated activities:
- YDR476C has no recorded biological process [GO_REF:0000015]
- YDR476C has no recorded molecular function [GO_REF:0000015]
Other statements:
- YDR476C (located in endoplasmic reticulum) [PMID 14562095]